TRIM63
Organism: Homo sapiens

Complexes listed under this subunit:
1. TRIM63 x3 [PDB; PDB:4m3l, PDB:3ddt]